CellML model, repository ModelEngineering/ExplorerSB: Weinstein_2000_AE1

Publication: PMID 10894785

This is the CellML description of the Weinstein 2000 quantitative model of AE1 (Cl/HCO3 exchanger)
renal ion transport kidney medullary collecting duct

Component concentrations
  values: HCO3_int = 26 mM, HCO3_ext = 26 mM, Cl_int = 1 mM, Cl_ext = 114 mM
  d(HCO3_int)/dtime = 0
  d(HCO3_ext)/dtime = 0
  d(Cl_int)/dtime = 1
  d(Cl_ext)/dtime = 0